COPB2-DT (Homo sapiens): relations recorded in Comparative Toxicogenomics Database

COPB2-DT is affected by gold molecular entity [PMID 34973136]; perfluorooctanoic acid [PMID 36326898]; titanium dioxide [PMID 34973136].